Synthesis of 5-eicosatetraenoic acids

Organism: Homo sapiens
Source: Reactome R-HSA-2142688; GO: lipoxygenase pathway (GO:0019372)

5-hydroperoxy-eicosatetraenoic acid (5-HpETE), 5-hydroxyeicosatetraenoic acid (5S-HETE) and 5-oxo-eicosatetraenoic acid (5-oxoETE) are formed after the initial step of Arachidonate oxidation by arachidonate 5-lipoxygenase (ALOX5) (Buczynski et al. 2009, Vance & Vance 2008).
PMID: 19244215

Parent pathway: Arachidonate metabolism

Steps, following the curated links (steps without a link are placed after those that make their inputs):

(1) Oxidation of arachidonic acid to 5-HpETE
AA + O2 -> 5S-HpETE
Compartment: cytosol
Catalyst: ALOX5:FLAP:LTC4S [nuclear envelope], oxidoreductase activity (active unit: p-S272-ALOX5) (EC 1)
Arachidonate 5-lipoxygenase (ALOX5) catalyzes the formation of leukotriene A4 (LTA4) from arachidonate in a two-step process. First, arachidonic acid AA is oxidized to form 5S-hydroperoxyeicosatetranoic acid (5S-HpETE) (Rouzer et al. 1988, Rouzer & Samuelsson 1987, Rouzer et al. 1986).
Where:
  AA = arachidonate
  ALOX5:FLAP:LTC4S = complex of FLAP trimer, LTC4S trimer, p-S272-ALOX5:Ca2+:Fe2+
  FLAP trimer = complex of 3 ALOX5AP
  LTC4S trimer = complex of 3 LTC4S
  p-S272-ALOX5:Ca2+:Fe2+ = complex of p-S272-ALOX5, 2 Ca2+, Fe2+
  p-S272-ALOX5: with O-phospho-L-serine at 272
PMID: 3006030, 3118366, 3164719
Follows, from another pathway: SLC27A1 transports arachidonate across the ER membrane (in Arachidonate metabolism); ALOX5 is phosphorylated by MAPKAP2 (in Synthesis of Leukotrienes (LT) and Eoxins (EX))
Followed by: step 2
Leads on, in another pathway, to: 5S-HpETE is dehydrated to LTA4 by ALOX5 (in Synthesis of Leukotrienes (LT) and Eoxins (EX))

(2) 5S-HpETE is reduced to 5S-HETE by GPX1/2/4
5S-HpETE + 2 GSH -> GSSG + H2O + 5S-HETE
Compartment: cytosol
Catalyst: GPX1/2/4, glutathione peroxidase activity (EC 1.11.1.9)
Glutathione peroxidase 1 (GPX1) (Bryant et al. 1982, Sutherland et al. 2001), 2 (GPX2) (Chu et al. 1993), and 4 (Bryant et al. 1982, Sutherland et al. 2001) reduce 5-hydroperoxyeicosatetraenoic acid (5-HpETE) to 5-hydroxyeicosatetraenoic acid (5-HETE) in the presence of glutathione (GSH). This reaction is inferred from the event in rabbit involving the protein GPX1 (Chiba et al. 1999).
Where:
  GSH = glutathionate(1-)
  GSSG = glutathione disulfide(2-)
  GPX1/2/4 = any of GPX1 tetramer, L-selenocysteine-residue-GPX4(?-197), GPX2 tetramer
  GPX1 tetramer = complex of 4 L-selenocysteine residue-GPX1
  L-selenocysteine residue-GPX1: with L-selenocysteine residue at 49
  L-selenocysteine-residue-GPX4(?-197): with L-selenocysteine residue at 73
  GPX2 tetramer = complex of 4 L-selenocysteine-residue-GPX2
  L-selenocysteine-residue-GPX2: with L-selenocysteine residue at 40
PMID: 11115402, 6816802, 10549853, 8428933
Followed by: step 3

(3) 5S-HETE is oxidised to 5-oxoETE by 5-HEDH
5S-HETE + NADP+ -> NADPH + 5-oxoETE + H+
Compartment: cytosol
Catalyst: 5-hydroxy-eicosatetraenoic acid dehydrogenase, 5(S)-hydroxyeicosatetraenoic acid dehydrogenase activity
Current literature suggests that 5S-hydroxy-eicosatetraenoic acid (5S-HETE) itself does not appear to play a significant role in biological signalling. However, it can be further oxidised by a 5-hydroxy-eicosatetraenoic acid dehydrogenase (5-HEDH) to form the bioactive 5-oxo-eicosatetraenoic acid (5-oxoETE, also known as 5-KETE. While the gene has not yet been cloned, the biophysical properties of the human enzyme have been well characterised (Powell et al. 1992).
PMID: 1326548

(4) PON1,2,3:Ca2+ dimers hydrolyse 5-HETEL to 5-HETE
5-HETEL + H2O -> 5-HETE
Compartment: extracellular region
Catalyst: PON1,2,3:2xCa2+ dimers, acyl-L-homoserine-lactone lactonohydrolase activity (EC 3.1.1.81)
Serum paraoxonase/arylesterases 1, 2 and 3 (PON1,2 and 3) are extracellular lactonases/lactonysing enzymes with overlapping, but also distinct substrate specificity. PONs are homodimeric proteins which bind 2 Ca2+ ions per subunit, necessary for enzyme stability and enzymatic activity. All three PONs can efficiently metabolise 5-hydroxy-eicosatetraenoic acid 1,5-lactone (5-HETEL), a product of both enzymatic and nonenzymatic oxidation of arachidonate and may represent one of the PONs' endogenous substrates (Draganov et al. 2005).
Where:
  5-HETEL = meadowlactone
  PON1,2,3:2xCa2+ dimers = any of PON1:2xCa2+ dimer, PON2:2xCa2+ dimer, PON3:2xCa2+ dimer
  PON1:2xCa2+ dimer = complex of 4 Ca2+, 2 PON1
  PON2:2xCa2+ dimer = complex of 4 Ca2+, 2 PON2
  PON3:2xCa2+ dimer = complex of 4 Ca2+, 2 PON3
PMID: 19082953, 15772423

Participating genes (9): ALOX5, ALOX5AP, GPX1, GPX2, GPX4, LTC4S, PON1, PON2, PON3